# ABL1-BRCA1 complex

Organism: Homo sapiens
Source: CORUM
Cell line: HEK293 cells
Purification: anti bait coimmunoprecipitation
Reference: PMID 12024016

BRCA1 controls c-Abl activity. Interaction occurs between th PXXP motif in the C-terminus of BRCA1 and the SH3 domain of c-Abl.

Subunits (2):
- ABL1 (ABL proto-oncogene 1, non-receptor tyrosine kinase): Tyrosine-protein kinase ABL1
- BRCA1 (BRCA1 DNA repair associated): Breast cancer type 1 susceptibility protein

Synonyms: BRCA1-cABL complex
Functions: protein tyrosine kinase activity; response to radiation; protein tyrosine kinase binding
Disease: BRCA1 is involved in breast cancer.
Drugs: Treatment with the specific c-Abl tyrosine kinase inhibitor erbstatin (EA, Methyl 2,5-dihydroxycinnamate) resulted in a three-fold decrease in c-Abl kinase activity 4h postirradiation and and prevented a radiation-induced tyrosine phosphorylation of BRCA1 (PMID: 12024016).
